Pathway figure: Stem Cell Marker (Nanog) and Stat-3 Signaling Promote MicroRNA-21 Expression and Chemoresistance in Hyaluronan/CD44-activated Head and Neck Squamous Cell Carcinoma Cells
Paper: Stem Cell Marker (Nanog) and Stat-3 Signaling Promote MicroRNA-21 Expression and Chemoresistance in Hyaluronan/CD44-activated Head and Neck Squamous Cell Carcinoma Cells. Lilly Y. W. Bourguignon, et al. Oncogene. 2012 Jan 12;31(2):149-160. PMC3179812, F6
Text mining of the figure suggests these Homo sapiens genes: CD44, STAT3, NANOG, PDCD4, XIAP

Caption: The binding of HA to CD44 (step 1) promotes a complex formation between Nanog/Stat-3 (also tyrosine phosphorylated Stat-3, p-Stat-3) and CD44 (step 2). Both Nanog and Stat-3 (p-Stat-3) then translocate from the cytosol to the nucleus and interacts with the Stat-3-binding sites located at the upstream promoter/enhancer region of miR-21 (step 4), resulting in miR-21 gene expression and mature miR-21 production (step 5). The resultant miR-21 then functions to downregulate the tumor suppressor protein (PDCD4) (step 6a, indicated by the arrow with solid lines) and promote HNSCC activation leading to IAP (c-IAP-1, c-IAP-2 and XIAP) expression, HNSCC cell anti-apoptosis/survival and chemoresistance (step 7a, indicated by the arrow with solid lines).In direct contrast, treatment of HNSCC cells with an anti-miR-21 inhibitor induces tumor suppressor protein (PDCD4) upregulation (step 6b, indicated by the arrow with dash lines). Subsequently, these changes result in HNSCC cell inactivation including inhibition of IAP (c-IAP-1, c-IAP-2 and XIAP) expression (Fig. 7b, indicated by the arrow with dash lines), stimulation of apoptosis and enhancement of chemosensitivity in HNSCC cells. This newly-discovered Nanog/Stat-3 signaling pathway leading to miR-21 functioning should provide important drug targets for sensitizing tumor cell apoptosis and overcome chemoresistance in HA/CD44-activated head and neck cancer cells.
